L-ascorbate biosynthesis V (euglena, D-galacturonate pathway)

Source: MetaCyc pathway diagram

Identifier: PWY-6415

Processes:
1. D-glucopyranose 6-phosphate <=> α-D-glucopyranose 1-phosphate
   catalysed by: PGM 1 [cytoplasm]; PgmA (inhibited by β-D-fructose 2,6-bisphosphate); AlgC; phosphoglucomutase (needs or is activated by 1H-imidazole, his, cys, Mg2+, α-glucose 1,6-bisphosphate) (inhibited by vanadate); phosphoglucomutase; PgmA (needs or is activated by Mg2+, α-glucose 1,6-bisphosphate); phosphoglucomutase-1; phosphoglucomutase-2 (inhibited by Li+); PgcA; StpPGM; Pgm (needs or is activated by α-glucose 1,6-bisphosphate, Mg2+, cys) (inhibited by α-glucose 1,6-bisphosphate, Be2+, dTDP, coenzyme A, Mn2+, α-D-glucopyranose 1-phosphate, p-chloromercuribenzoate, Al3+, Cu+, Fe2+, GTP, acetyl-CoA); PgmA; PGM 2; PGM 2 (needs or is activated by Mg2+)
2. α-D-glucopyranose 1-phosphate + UTP + H+ <=> UDP-α-D-glucose + diphosphate
   catalysed by: GtaB; Ugp; AT2G35020.1; UDP-L-arabinose pyrophosphorylase [multifunctional] (needs or is activated by Mn2+, Mg2+) (inhibited by diphosphate); UDP-glucose pyrophosphorylase; GalU; UDP-glucose pyrophosphorylase / UDP-galactose pyrophosphorylase; UDP-galactose/glucose pyrophosphorylase; UDP-sugar pyrophosphorylase; AglF; UDP-glucose pyrophosphorylase (needs or is activated by Mg2+) (inhibited by CDTA); UDP-glucose pyrophosphorylase 2
3. UDP-α-D-glucose + H2O + 2 NAD+ => 2 NADH + UDP-α-D-glucuronate + 3 H+
   catalysed by: UDP-glucose dehydrogenase (inhibited by UDP-α-D-glucuronate, UDP-α-D-xylose, p-chloromercuribenzoate, NADH); TuaD; UDP-glucose dehydrogenase; Ugd (needs or is activated by NADH); Ugd; AglM; UDPGDH
4. UDP-α-D-glucuronate <=> UDP-α-D-galacturonate
   catalysed by: UDP-D-glucuronic acid 4-epimerase (inhibited by UDP-α-D-xylose, UDP-L-arabinose, UDP, sodium chloride, potassium chloride); Gla (needs or is activated by NAD+) (inhibited by UDP-α-D-glucose, UDP, UTP, UDP-α-D-galactose, UDP-α-D-xylose)
5. UDP-α-D-galacturonate => α-D-galacturonate 1-phosphate
6. α-D-galacturonate 1-phosphate + H2O => phosphate + D-galactopyranuronate
7. D-galactopyranuronate => aldehydo-D-galacturonate
8. NADPH + H+ + aldehydo-D-galacturonate <=> NADP+ + aldehydo-L-galactonate
   catalysed by: D-galacturonate reductase
9. H+ + aldehydo-L-galactonate <=> L-galactono-1,4-lactone + H2O
   catalysed by: aldonolactonase (needs or is activated by Zn2+, hydrogen peroxide) (inhibited by N-ethylmaleimide, EDTA); L-galactono-γ-lactonase / D-galactono-γ-lactonase / gluconolactonase
10. A + L-galactono-1,4-lactone => H+ + L-ascorbate + A(H2)
   catalysed by: L-galactono-γ-lactone dehydrogenase (needs or is activated by EDTA) (inhibited by Cu2+, N-ethylmaleimide, p-chloromercuribenzoate, Zn2+, Fe2+)
